Kinetic measurements of one enzymatic reaction
Rattus norvegicus: Delta4-3-oxosteroid 5beta-reductase (EC 1.3.1.3).
  - reverse direction; rate law Michaelis-Menten; pH 7.4, 25 °C; kcat 0.01283 s^-1, concentration(7alpha,12alpha-Dihydroxycholest-4-en-3-one) 6e-06 to 2.5e-05 M, concentration(NADPH) 0.0001 M, Km(7alpha,12alpha-Dihydroxycholest-4-en-3-one) 1.22e-05 M

Reaction: NADP+ + 7alpha,12alpha-Dihydroxy-5beta-cholestan-3-one <-> H+ + NADPH + 7alpha,12alpha-Dihydroxycholest-4-en-3-one (SABIO-RK)
Pathways: Metabolic pathways; Primary bile acid biosynthesis
KEGG Reaction: R04823
MetaNetX Reaction: MNXR148986
Rhea Reaction: 46633
MetaCyc Reaction: RXN-9794